Type: protein
Organism: Homo sapiens

Targets:
- [this protein] up-regulates the quantity of Corticotropin by cleavage. PMID 24631756
- [this protein] up-regulates the activity of IAPP by cleavage at Lys72. PMID 10931181

Regulator: PCSK1
Identifier: P29120
Protein name: Neuroendocrine convertase 1